MNXR188441: Methylmalonate-semialdehyde dehydrogenase (malonic semialdehyde)

Reaction: NADH (MNXM10) + acetyl-CoA (MNXM1104266) + CO2 (MNXM13) = 3-oxopropanoate (MNXM1368841) + CoA (MNXM727276) + NAD(+) (MNXM8)
Mass and charge balanced.
Compounds:
- NADH (MNXM10; chebi:57945), C21H27N7O14P2, charge -2, SMILES NC(=O)C1=CN([C@@H]2O[C@H](COP(=O)([O-])OP(=O)([O-])OC[C@H]3O[C@@H](N4C=NC5=C4N=CN=C5N)[C@H](O)[C@@H]3O)[C@@H](O)[C@H]2O)C=CC1
- acetyl-CoA (MNXM1104266; chebi:57288), C23H34N7O17P3S, charge -4, SMILES CC(=O)SCCNC(=O)CCNC(=O)[C@H](O)C(C)(C)COP(=O)([O-])OP(=O)([O-])OC[C@H]1O[C@@H](N2C=NC3=C2N=CN=C3N)[C@H](O)[C@@H]1OP(=O)([O-])[O-]
- CO2 (MNXM13; chebi:16526), CO2, charge 0, SMILES O=C=O
- 3-oxopropanoate (MNXM1368841; chebi:33190), C3H3O3, charge -1, SMILES O=CCC(=O)[O-]
- CoA (MNXM727276; chebi:57287), C21H32N7O16P3S, charge -4, SMILES CC(C)(COP(=O)([O-])OP(=O)([O-])OC[C@H]1O[C@@H](N2C=NC3=C2N=CN=C3N)[C@H](O)[C@@H]1OP(=O)([O-])[O-])[C@@H](O)C(=O)NCCC(=O)NCCS
- NAD(+) (MNXM8; chebi:57540), C21H26N7O14P2, charge -1, SMILES NC(=O)C1=CC=C[N+]([C@@H]2O[C@H](COP(=O)([O-])OP(=O)([O-])OC[C@H]3O[C@@H](N4C=NC5=C4N=CN=C5N)[C@H](O)[C@@H]3O)[C@@H](O)[C@H]2O)=C1
EC numbers: 1.2.1; 1.2.1.18 (malonate-semialdehyde dehydrogenase (acetylating)); 1.2.1.27 (methylmalonate-semialdehyde dehydrogenase (CoA acylating))

The same reaction in each source database:
- BiGG MMSAD3 (Methylmalonate-semialdehyde dehydrogenase (malonic semialdehyde)): Acetyl-CoA + CO2 CO2 + Nicotinamide adenine dinucleotide - reduced = Coenzyme A + Malonate semialdehyde + Nicotinamide adenine dinucleotide
- BiGG MMSAD3m (Methylmalonate-semialdehyde dehydrogenase (acylating)): Acetyl-CoA + CO2 CO2 + Nicotinamide adenine dinucleotide - reduced = Coenzyme A + Nicotinamide adenine dinucleotide + Malonate semialdehyde
- KEGG R00705 (3-oxopropanoate:NAD+ oxidoreductase (decarboxylating, CoA-acetylating)): 3-Oxopropanoate + CoA + NAD+ <=> Acetyl-CoA + CO2 + NADH + H+
- MetaCyc RXN-2902: 3-oxopropanoate + coenzyme A + NAD+ => acetyl-CoA + CO2 + NADH
- Rhea 22992: 3-oxopropanoate + NAD(+) + CoA = acetyl-CoA + CO2 + NADH
- SABIO-RK 1081: NAD+ + Coenzyme A + 3-Oxopropanoate = NADH + H+ + CO2 + Acetyl-CoA
- ModelSEED rxn00501 (3-Oxopropanoate:NAD+ oxidoreductase (decarboxylating, CoA-acetylating); 3-Oxopropanoate:NAD+ oxidoreductase (decarboxylating,; CoA-acetylating); R00705; methylmalonate-semialdehyde dehydrogenase (malonic semialdehyde)): NAD + CoA + 3-Oxopropanoate = NADH + CO2 + Acetyl-CoA
- ModelSEED rxn23817 (RXN-2902.m; 3-Oxopropanoate:NAD+ oxidoreductase (decarboxylating,; 3-Oxopropanoate:NAD+ oxidoreductase (decarboxylating, CoA-acetylating); CoA-acetylating); methylmalonate-semialdehyde dehydrogenase (malonic semialdehyde)): NAD + CoA + 3-Oxopropanoate = NADH + CO2 + Acetyl-CoA
- VMH MMSAD3: Nicotinamide adenine dinucleotide + Coenzyme A + 3-oxopropanoate => Nicotinamide adenine dinucleotide - reduced + Carbon dioxide + Acetyl-CoA
- VMH MMSAD3m: Nicotinamide adenine dinucleotide + Coenzyme A + 3-oxopropanoate => Nicotinamide adenine dinucleotide - reduced + Carbon dioxide + Acetyl-CoA
